MNXR155821: Dehydrosqualene desaturase

Reaction: All-trans-4,4'-diapophytofluene (MNXM1091944) + FADH2 (MNXM1105762) = 15-cis-4,4'-diapophytoene (MNXM1092920) + FAD (MNXM1364149)
Not balanced or not checked.
Compounds:
- All-trans-4,4'-diapophytofluene (MNXM1091944; biggM:44dpptf)
- FADH2 (MNXM1105762; chebi:58307), C27H33N9O15P2, charge -2, SMILES CC1=CC2=C(C=C1C)N(C[C@H](O)[C@H](O)[C@H](O)COP(=O)([O-])OP(=O)([O-])OC[C@H]1O[C@@H](N3C=NC4=C3N=CN=C4N)[C@H](O)[C@@H]1O)C1=C(N2)C(=O)NC(=O)N1
- 15-cis-4,4'-diapophytoene (MNXM1092920; biggM:dppt)
- FAD (MNXM1364149; chebi:57692), C27H33N9O15P2, charge 0, SMILES CC1=CC2=C(C=C1C)N(C[C@H](O)[C@H](O)[C@H](O)COP(=O)(O)OP(=O)(O)OC[C@H]1O[C@@H](N3C=NC4=C3N=CN=C4N)[C@H](O)[C@@H]1O)C1=NC(=O)NC(=O)C1=N2

The same reaction in each source database:
- BiGG DHSQDS (Dehydrosqualene desaturase): Flavin adenine dinucleotide reduced + All-trans-4,4'-diapophytofluene = Flavin adenine dinucleotide oxidized + H+ + 15-cis-4,4'-diapophytoene
